Syndecan-1 (CD138) Modulates Triple-Negative Breast Cancer Stem Cell Properties via Regulation of LRP-6 and IL-6-Mediated STAT3 Signaling
Syndecan-1 (CD138) Modulates Triple-Negative Breast Cancer Stem Cell Properties via Regulation of LRP-6 and IL-6-Mediated STAT3 Signaling. Sherif A. Ibrahim, et al. PLoS One. 2013;8(12):e85737. PMC3877388, Figure 6

siRNA-mediated knockdown of Syndecan-1 expression results in decreased expression of IL-6, the IL-6R and the chemokine CCL20, possibly due to reduced activation of NFkB. Reduced expression of components of the IL-6 signaling pathway results in decreased constitutive activation of STAT3 in MDA-MB-231 cells. Low expression of the Wnt-coreceptor LRP-6 in Syndecan-1-deficient cells may reduce responsiveness to Wnt signaling. The attenuation of mutiple stemness-related signaling events results in a reduction of the SP and ALDH-activity, two surrogate parameters of stem cell activity. The reduction of the CD44(+)/CD24(-/low) phenotype may have implications for novel Syndecan-1-centered therapeutic approaches of basal-like breast cancer.

Possible Homo sapiens genes, matched automatically to the figure's text: IL6R, CCL20, LRP6, STAT3, CD24, CD4
